Type: complex
Organism: Homo sapiens

Targets:
[this complex] up-regulates the activity of DAG1 by glycosylation. PMID 29477842

Regulator: Fukutin-FKRP-TMEM5 multienzyme complex
Identifier: SIGNOR-C650
Members: FKTN, FKRP, RXYLT1